MNXR97210: Dodecanoate transport via proton symport

Reaction: PMF (MNXM01) [side 1] + dodecanoate (MNXM402) [side 1] = PMF (MNXM01) [side 2] + dodecanoate (MNXM402) [side 2]
Mass and charge balanced. Transport between compartments.
Compounds:
- PMF (MNXM01; mnx:PMF), H, charge 1, SMILES [H+]
- dodecanoate (MNXM402; chebi:18262), C12H23O2, charge -1, SMILES CCCCCCCCCCCC(=O)[O-]

The same reaction in each source database:
- BiGG DDCAt2pp (Dodecanoate transport via proton symport): Dodecanoate (n-C12:0) [cytosol] + H+ [cytosol] = Dodecanoate (n-C12:0) [periplasm] + H+ [periplasm]
- ModelSEED rxn30477 (Dodecanoate transport via proton symport; DDCAt2): H+ [outside] + ddca [outside] = H+ [inside] + ddca [inside]
